Ip6k3 (MGI:MGI:3045325)
Organism: Mus musculus
Type: Gene Ontology causal activity model

Annotated activities:
- Ip6k3 has inositol hexakisphosphate 6-kinase activity [GO_REF:0000008]
- Ip6k3 acts causally upstream of or within locomotion [PMID 26245967]
- Ip6k3 acts causally upstream of or within inositol phosphate biosynthetic process [GO_REF:0000008]